Pathway figure: Biosynthetic pathway of wybutosine
Paper: Structural basis of tRNA modification with CO2 fixation and methylation by wybutosine synthesizing enzyme TYW4. Yoko Suzuki, et al. Nucleic Acids Res. 2009 May;37(9):2910-2925. PMC2685095, F1
Automatic matches of the figure's words to Homo sapiens gene names (unchecked): LCMT2, TYW3, TYW1

Caption: Biosynthetic pathway of wybutosine. The chemical structures of (A) N1-methylguanosine (m1G), (B) 4-demethylwyosine (imG-14), (C) 7-(α-amino-α-carboxypropyl)wyosine (yW-72) and (D) wybutosine (yW), are shown. TRM5 transfers a methyl group to G37 to produce m1G37, utilizing SAM as a methyl donor. TYW1 catalyzes the cyclization reaction to produce a tricyclic nucleoside, imG-14. TYW2 and TYW3 attach α-amino-α-carboxypropyl and methyl groups on C7 and N4, respectively. Finally, TYW4 attaches methyl and methoxycarbonyl groups (highlighted), completing the yW formation.
